Curated chemical-gene interactions, Comparative Toxicogenomics Database
Organism: organism not stated

The compound binds to protein:
- ACHE (PMID 29170048)

The compound results in decreased activity of protein:
- ACHE (PMID 26297990)

The compound results in increased stability of mRNA:
- LDLR (PMID 18640378)

Interactions in context:
- the compound promotes the reaction [CEBPB protein binds to CD36 promoter] (PMID 28038998)

Effects on cell and tissue processes:
- the compound results in decreased adipose tissue development (PMID 20564506)
- the compound results in decreased alditol:NADP+ 1-oxidoreductase activity (PMID 25698248)
- the compound results in decreased alpha-amylase activity (PMID 25698248)
- the compound results in decreased alpha-glucosidase activity (PMID 25698248)
- [Lovastatin co-treated with the compound] affects cell cycle, in Cell Line, Tumor (PMID 21491092)
- the compound inhibits the reaction [jinqi jiantang results in decreased lipase activity] (PMID 25698248)
- the compound affects negative regulation of transforming growth factor beta activation (PMID 23523906)

Compound: Berberine (MeSH D001599)
